Reactions and enzymes of one metabolic pathway
- DELTA3-DELTA2-enoyl-CoA isomerase (EC 5.3.3.8) [Homo sapiens ECHS1, EHHADH, ECI1, ECI2; Mus musculus Echs1, Ehhadh, Eci1, Eci2, Eci3; Saccharomyces cerevisiae S288C ECI1; Escherichia coli K-12 fadB; Arabidopsis thaliana AIM1, ECI1, ECI2, ECI3, MFP2]: 3-cis-dodecenoyl-CoA = 2-trans-dodecenoyl-CoA
   note: natural substrates
   ids: KEGG R04100; MetaCyc RXN-7931; BRENDA BS1114
- no enzyme assigned: oleoyl-CoA + dioxygen + H2O + NAD+ + coenzyme A = (5Z)-tetradecenoyl-CoA + hydrogen peroxide + NADH + acetyl-CoA + H+
   note: natural substrates
   ids: MetaCyc RXN-14575
- acyl-CoA oxidase (EC 1.3.3.6) [Homo sapiens ACOX1, ACOX2, ACOX3; Mus musculus Acox1, Acox2, Acox3; Saccharomyces cerevisiae S288C POX1; Arabidopsis thaliana ACX1.2, ACX3.2, ACX1, ACX2, ACX3, ACX4, At3g06690]: (5Z)-tetradecenoyl-CoA + dioxygen = (2E,5Z)-tetradecenoyl-CoA + hydrogen peroxide
   note: natural substrates
   ids: MetaCyc RXN-14576
- no enzyme assigned: (2E,5Z)-tetradecenoyl-CoA + dioxygen + H2O + coenzyme A = (3Z)-dodec-3-enoyl-CoA + hydrogen peroxide + acetyl-CoA
   note: natural substrates
   ids: MetaCyc RXN-14577
Gene names in square brackets are Swiss-Prot proteins with that EC number.

Pathway: oleate beta-oxidation (isomerase-dependent, yeast) (MetaCyc pathway; reactions matched in BKMS-react)